Fatty acid biosynthesis in Xylella fastidiosa (strain M12)

Class: Lipid metabolism

Member: Acyl carrier protein, gene acpP (Xfasm12_1644), UniProt B0U3X4
  Location: Cytoplasm
  Function: Carrier of the growing fatty acid chain in fatty acid biosynthesis.
  Evidence for the pathway: by sequence model
Member: 3-hydroxydecanoyl-[acyl-carrier-protein] dehydratase, gene fabA (Xfasm12_1731), UniProt B0U452, EC 4.2.1.59, 5.3.3.14
  a (3R)-hydroxyacyl-[ACP] = a (2E)-enoyl-[ACP] + H2O [RHEA:13097]
  (3R)-hydroxydecanoyl-[ACP] = (2E)-decenoyl-[ACP] + H2O [RHEA:41860]
  (2E)-decenoyl-[ACP] = (3Z)-decenoyl-[ACP] [RHEA:23568]
  Location: Cytoplasm
  Evidence for the pathway: by sequence model
